Nucleoside-triphosphatase rdgB (rdgB, PA0387)

Organism: Pseudomonas aeruginosa PAO1
Location: Cytoplasmic
General function: Involved in hydrolase activity
Specific function: Hydrolyzes O6 atom-containing purine bases deoxyinosine triphosphate (dITP) and xanthosine triphosphate (XTP) as well as 2'-deoxy-N-6-hydroxylaminopurine triposphate (dHAPTP) to nucleotide monophosphate and pyrophosphate. Probably excludes non- standard purines from DNA precursor pool, preventing thus incorporation into DNA and avoiding chromosomal lesions